geranylgeranyl diphosphate biosynthesis (MetaCyc pathway; reactions matched in BKMS-react)

1. (2E,6E)-farnesyl diphosphate + isopentenyl diphosphate = diphosphate + geranylgeranyl diphosphate
   enzyme:  (EC 2.5.1); geranylgeranyl diphosphate synthase (EC 2.5.1.29) [Homo sapiens GGPS1; Mus musculus Ggps1; Saccharomyces cerevisiae S288C BTS1; Arabidopsis thaliana GGPPS1, GGPPS2, GGPP3, GGPP4, GGPP6, At2g18620, At3g14510, GGPPS9, At3g20160, At3g29430, At3g32040, SPS1]
   note: natural substrates
   ids: KEGG R02061,R05555; MetaCyc FARNESYLTRANSTRANSFERASE-RXN,RXN0-5180; SABIO-RK 2078; BRENDA BR47565
Gene names in square brackets are Swiss-Prot proteins with that EC number.